T-box(Asp) regulon
Lactobacillus sakei subsp. sakei 23K, RegPrecise 3

Biological process: Amino acid metabolism
Effector: Asp-tRNA
Regulator family: RF00230
Regulog: T-box(Asp) - Lactobacillaceae
Regulator type: RNA regulatory element
Size: 2 genes in 1 operons
Method: comparative genomics reconstruction; positions are relative to the first gene's start codon

Regulated operons:
Operon hisS-aspS
  Element: GATGACCAGTGATAA... at -227 (score 52.2)
  hisS (LSA0863): Histidyl-tRNA synthetase (EC 6.1.1.21)
  aspS (LSA0864): Aspartyl-tRNA synthetase (EC 6.1.1.12)
